2-Aminobenzenesulfonate degradation pathway (EAWAG Biocatalysis/Biodegradation Database)

2-Aminobenzenesulfonate Pathway Map
Many aromatic sulfonates are produced on a multi-ton scale and can be detected in the environment. Hundreds of thousands of kilograms of 2-aminobenzenesulfonic acid are produced for use in the U.S. annually. It is used in organic synthesis and in the manufacture of various dyes and medicines.
The initial step in the degradation of 2-aminobenzenesulfonate involves the transport of the compound across the outer membrane of the cell. Alcaligenes sp. O-1 has a selective permeability barrier, allowing three aromatic sulfonates (benzene sulfonate, toluene-4-sulfonate, and 2-aminobenzenesulfonate) to pass through, as described by Junker et al. (1994). Cell extracts of this species were shown to be capable of degrading at least seven substrates. Deamination of the aromatic ring in strain O-1 has been shown by Junker et al. (1994) to precede desulfurization. Desulfurization of the compound has been shown to precede deamination when degraded by other organisms.
Organisms known to start this pathway: Alcaligenes sp. O-1.

Reactions in order from the starting compound:
1. 2-aminobenzenesulfonate 2,3-dioxygenase (EC 1.14.12.14): 2-Aminobenzenesulfonate + NADH + O2 + H+ => 3-Sulfocatechol + NAD+ + NH3; rule bt0065: 1-Amino-2-unsubstituted aromatic to vic-Dihydroxyaromatic + Amine; reference: Junker F, Field JA, Bangerter F, Ramsteiner K, Kohler HP, Joannou CL, Mason JR, Leisinger T, Cook AM. Biochem J (1994) 300 ( Pt 2): 429-36.
2. catechol 2,3-dioxygenase (EC 1.13.11.2): 3-Sulfocatechol + O2 + H2 => 2-Hydroxymuconate + HSO3- + 2H+; rule bt0008: vic-Dihydroxybenzenoid to extradiol ring cleavage; rule bt0227: Acylsulfonate to Carboxylate + HSO3-; reference: Junker F, Field JA, Bangerter F, Ramsteiner K, Kohler HP, Joannou CL, Mason JR, Leisinger T, Cook AM. Biochem J (1994) 300 ( Pt 2): 429-36.

Text map:
          2-Aminobenzenesulfonate
            Alcaligenes sp. O-1
                     |
                     |
                     | 2-aminobenzenesulfonate
                     | 2,3-dioxygenase
                     |
                     v
              3-Sulfocatechol
                     |
                     |
                     | 3-sulfocatechol
                     | 2,3-dioxygenase
                     |
                     v
	     2-Hydroxymuconate
                     |
                     |
                     |
                     |
                     |
                     v
               Intermediary
                Metabolism
                  (KEGG)